chlormidazole
Homo sapiens, Comparative Toxicogenomics Database, MeSH C006971

Chlormidazole results in increased activity of protein:
- NFE2L2, NR1I3 (PMID 30818834)

Chlormidazole results in decreased expression of mRNA:
- IDH3A (PMID 30818834)

Interactions in context:
- chlormidazole inhibits the reaction [Estradiol results in increased activity of ESR1 protein] (PMID 30818834)
- chlormidazole inhibits the reaction [PPARGC1A protein results in increased activity of ESRRA protein] (PMID 30818834)
- chlormidazole inhibits the reaction [XCT790 results in decreased activity of ESRRA protein] (PMID 30818834)
